L-proline biosynthesis in Alkaliphilus oremlandii (strain OhILAs) (Clostridium oremlandii (strain OhILAs))

Class: Amino-acid biosynthesis

Sub-pathway: L-glutamate 5-semialdehyde from L-glutamate
Step 1 of 2: Glutamate 5-kinase, gene proB (Clos_0128), UniProt A8MFQ6, EC 2.7.2.11
  L-glutamate + ATP = L-glutamyl 5-phosphate + ADP [RHEA:14877]
  Location: Cytoplasm
  Evidence for the pathway: by sequence model
Step 2 of 2: Gamma-glutamyl phosphate reductase, gene proA (Clos_0127), UniProt A8MFQ5, EC 1.2.1.41
  L-glutamate 5-semialdehyde + phosphate + NADP(+) = L-glutamyl 5-phosphate + NADPH + H(+) [RHEA:19541]
  Location: Cytoplasm
  Function: Catalyzes the NADPH-dependent reduction of L-glutamate 5-phosphate into L-glutamate 5-semialdehyde and phosphate. The product spontaneously undergoes cyclization to form 1-pyrroline-5-carboxylate.
  Evidence for the pathway: by sequence model
